VWF (von Willebrand factor)
Signalling relations curated in SPIKE. Organism: Homo sapiens.

Member of: vWF:Collagen complex (complex)
Interacts with: GP1BA (Y2H) [PMID 12183630, 17145710]; ZNF512B (Y2H) [PMID 15231748]; ADAMTS13 (Y2H) [PMID 16221672, 17145710]; MAP3K3 (Y2H) [PMID 20936779]